Reaction: adenosine 3',5'-bisphosphate (MNXM1103458) + Keratan sulfate I biosynthesis, precursor 17 (MNXM11953) = 3'-phosphoadenylyl sulfate (MNXM1104555) + Keratan sulfate I biosynthesis, precursor 16 (MNXM11952)
Not balanced or not checked.
Compounds:
- adenosine 3',5'-bisphosphate (MNXM1103458; chebi:58343), C10H11N5O10P2, charge -4, SMILES NC1=NC=NC2=C1N=CN2[C@@H]1O[C@H](COP(=O)([O-])[O-])[C@@H](OP(=O)([O-])[O-])[C@H]1O
- Keratan sulfate I biosynthesis, precursor 17 (MNXM11953; biggM:ksi_pre17)
- 3'-phosphoadenylyl sulfate (MNXM1104555; chebi:58339), C10H11N5O13P2S, charge -4, SMILES NC1=NC=NC2=C1N=CN2[C@@H]1O[C@H](COP(=O)([O-])OS(=O)(=O)[O-])[C@@H](OP(=O)([O-])[O-])[C@H]1O
- Keratan sulfate I biosynthesis, precursor 16 (MNXM11952; biggM:ksi_pre16)

The same reaction in each source database:
- BiGG: H+ + Keratan sulfate I biosynthesis, precursor 17 + Adenosine 3',5'-bisphosphate = Keratan sulfate I biosynthesis, precursor 16 + 3'-Phosphoadenylyl sulfate

Names: Galactose/N-acetylglucosamine 6-O-sulfotransferase, Golgi apparatus

Source identifiers: BiGG S6T8g
MetaNetX MNXR104207
